bis(3)-cognitin
Mus musculus, Comparative Toxicogenomics Database, MeSH C577051

Interactions in context:
- bis(3)-cognitin inhibits the reaction [1-Methyl-4-phenyl-1,2,3,6-tetrahydropyridine results in decreased phosphorylation of AKT1 protein] (PMID 22891246)
- bis(3)-cognitin inhibits the reaction [1-Methyl-4-phenyl-1,2,3,6-tetrahydropyridine results in decreased phosphorylation of GSK3B protein] (PMID 22891246)
- bis(3)-cognitin inhibits the reaction [1-Methyl-4-phenylpyridinium results in decreased activity of MEF2D protein] (PMID 22891246)

Effects on cell and tissue processes:
- bis(3)-cognitin inhibits the reaction [SNCA protein results in increased apoptotic process], in Substantia Nigra, Dopaminergic Neurons, Cell Line, Transformed (PMID 22891246)
- bis(3)-cognitin inhibits the reaction [1-Methyl-4-phenyl-1,2,3,6-tetrahydropyridine results in increased cell death], in Substantia Nigra, Dopaminergic Neurons (PMID 22891246)
- bis(3)-cognitin inhibits the reaction [1-Methyl-4-phenylpyridinium results in increased cell death], in Substantia Nigra, Dopaminergic Neurons, Cell Line, Transformed (PMID 22891246)
- bis(3)-cognitin inhibits the reaction [1-Methyl-4-phenylpyridinium results in increased cellular response to DNA damage stimulus], in Substantia Nigra, Dopaminergic Neurons, Cell Line, Transformed (PMID 22891246)
- bis(3)-cognitin inhibits the reaction [1-Methyl-4-phenylpyridinium results in increased detection of oxidative stress], in Substantia Nigra, Dopaminergic Neurons, Cell Line, Transformed (PMID 22891246)
- bis(3)-cognitin inhibits the reaction [1-Methyl-4-phenyl-1,2,3,6-tetrahydropyridine results in increased hydrogen peroxide biosynthetic process], in Mesencephalon (PMID 22891246)
- bis(3)-cognitin inhibits the reaction [1-Methyl-4-phenylpyridinium results in decreased NADH dehydrogenase (ubiquinone) activity], in Substantia Nigra, Dopaminergic Neurons, Cell Line, Transformed (PMID 22891246)
